mir-92
Signalling relations curated in SPIKE. Organism: Homo sapiens.

- Family with members: MIR92A2, MIR92A1
- Downstream: mir-92 inhibits (-) MYLIP [Landais 2007, PMID 17575136]